Salicyl-NRPS (cpd36295) in ModelSEED biochemistry

formula C21H30N3O10PR2S, charge 0; SMILES *[NH2+][C@@H](COP(=O)([O-])OCC(C)(C)[C@@H](O)C(=O)NCCC(=O)NCCSC(=O)c1ccccc1O)C(*)=O

Synonyms: O-(S-salicylpantetheine-4'-phosphoryl)-L-serine residue; a salicyl-[non-ribosomal peptide synthase]

MetaCyc Salicyl-NRPS; ChEBI 86464

Formed in:
- ACP + salicylate-adenylate <=> AMP + H+ + Salicyl-NRPS (rxn41784)
- ATP + SALC + ACP <=> PPi + AMP + Salicyl-NRPS (rxn43150)
Consumed in:
- 2 NADPH + Salicyl-NRPS + L-Threonyl-Threonyl-Carrier-Proteins + a malonyl-[MbtD non-ribosomal peptide synthase] + N6-[(2Z)-unsaturated long-chain fatty acyl]-N6-hydroxy-L-lysyl-[MbtE peptidyl-carrier protein] + N6-hydroxy-L-lysyl-[MbtF peptidyl-carrier domain] <=> 2 H2O + 2 NADP + 2 ACP + a pre-mycobactin + an [MbtD non-ribosomal peptide synthase] + a holo-[MbtE peptidyl-carrier protein] + a holo-[MbtF peptidyl-carrier domain] (rxn57543)